Regulon: SczA regulon
Species: Streptococcus pneumoniae R6
Database: CollecTF
Regulator gene: Q8DNK2

Repressed targets (1):
Operon spr1672 to spr1673
  - spr1673

Targets with both effects (1):
- spr1672: site GGACACTTAAGGCAAATTGTTCAGAACTGAATA at NC_003098.1:1645609-1645641, Beta-gal reporter assay, DNA-array expression analysis, DNAse footprinting, EMSA, Multiple sequence alignment (MSA), Site directed mutagenesis, PMID 17640279; site TGAACAAGGTGTTCA at NC_003098.1:1645542-1645556, Beta-gal reporter assay, DNAse footprinting, EMSA, Site directed mutagenesis, Visual sequence inspection, PMID 17640279
